Ortholog: ezrin-moesin-radixin 1
KEGG ortholog K26219
Symbol: MOE

## Functional classification
- KEGG Orthology (KO) > Brite Hierarchies > Protein families: signaling and cellular processes > Cytoskeleton proteins
- Cytoskeleton proteins > Eukaryotic cytoskeleton proteins > Actin filaments / Microfilaments > Actin-binding proteins > Ezrin/Radixin/Moesin

## Genes in model organisms
- Drosophila melanogaster (fruit fly): Moe
- Caenorhabditis elegans (nematode): erm-1

## Cross-references
- TC: 8.A.25.1.4

## References
- McCartney BM and Fehon RG. Distinct cellular and subcellular patterns of expression imply distinct functions for the Drosophila homologues of moesin and the neurofibromatosis 2 tumor  suppressor, merlin. J Cell Biol 133:843-52 (1996) PMID:8666669
